Cushing syndrome
Organism: Homo sapiens
Source: UniProt keyword, keyword

Members (9):
- AIP, ARMC5, GNAS, KDM1A, PDE11A, PDE8B, PRKACA, PRKAR1A, USP8